Possible Homo sapiens genes, matched automatically to the figure's text: CLEC4D, FADD, MFAP1

Caption: Biosynthesis of PHA in E. coli LSBJ utilizing short-chain-length (SCL) and medium-chain-length (MCL) fatty acids. The absence of fadB and fadJ in E. coli LSBJ in combination with the plasmid-borne recombinant enzymes PhaC1(STQK) and PhaJ4 establishes a linear pathway for the production of PHA polymers from free fatty acids. Extracellular fatty acids are transported across the outer membrane dependent on size; SCL and shorter MCL fatty acids can diffuse across the outer membrane, while longer MCL fatty acids can be transported by the long-chain fatty acid transporter FadL (Lepore et al. ). Inner membrane transport and activation is accomplished by the SCL-specific Ato system (AtoEAD) or the MCL-specific acyl-CoA synthetase FadD (Kameda and Nunn ; Theodorou et al. ). Acyl-CoA substrates are converted into enoyl-CoA by the acyl-CoA dehydrogenase enzyme FadE (Campbell and Cronan ), and are unable to proceed further through β-oxidation due to the absence of FadB and FadJ. The enoyl-CoA pool is then converted to (R)-3-hydroxyacyl-CoA by the R-specific enoyl-CoA hydratase PhaJ4 (Tsuge et al. ), and finally polymerized by the PHA synthase PhaC1(STQK) (Takase et al. , ). This system allows for the biosynthesis of PHA polymers with tightly controlled repeating unit composition, as the number of carbons present in the fatty acid substrate is retained as the total number of carbons in each repeating unit
Paper: Enhancing poly(3-hydroxyalkanoate) production in Escherichia coli by the removal of the regulatory gene arcA. Ryan A. Scheel, et al. AMB Express. 2016;6:120. PMC5120623, F1
Pathway figure: Biosynthesis of PHA in E
